MNXR134046: carboxylesterase

Reaction: alpha-Cyano-(6-methoxy-2-naphthyl)-methanol + 2,2,3,3-tetramethylcyclopropanecarboxylic acid = alpha-Cyano-(6-methoxy-2-naphthyl)-methyl-2,2,3,3-tetramethylcyclopropane-1-carboxylate + H2O
Not balanced or not checked.
Compounds:
- alpha-Cyano-(6-methoxy-2-naphthyl)-methanol (MNXM162789; sabiorkM:24687), C13H11NO2, charge 0, SMILES COC1=CC=C2C=C(C(O)C#N)C=CC2=C1
- 2,2,3,3-tetramethylcyclopropanecarboxylic acid (MNXM34330; chebi:39355), C8H14O2, charge 0, SMILES CC1(C)C(C(=O)O)C1(C)C
- alpha-Cyano-(6-methoxy-2-naphthyl)-methyl-2,2,3,3-tetramethylcyclopropane-1-carboxylate (MNXM166944; sabiorkM:24671)
- H2O (WATER; mnx:WATER), H2O, charge 0, SMILES [H]O[H]
EC numbers: 3.1.1.1 (carboxylesterase)

The same reaction in each source database:
- SABIO-RK 9840: H2O + alpha-Cyano-(6-methoxy-2-naphthyl)-methyl-2,2,3,3-tetramethylcyclopropane-1-carboxylate = alpha-Cyano-(6-methoxy-2-naphthyl)-methanol + 1-Carboxy-2,2,3,3-tetramethylcyclopropane
